pesticidal crystal protein
KEGG ortholog K29232
Symbol: cry
